# GalR regulon

Organism: Vibrio shilonii AK1
Source: RegPrecise 3
Regulator type: Transcription factor
Regulation mode: repressor
Size: 14 genes in 5 operons
Method: comparative genomics reconstruction; positions are relative to the first gene's start codon

Regulated operons:
Operon galR
  Sites: TCATGGAAACGTTTACAATT at -245 (score 5.6); TTTTGGAAACGATTACTCTA at -115 (score 5.2)
  galR (VSAK1_00922): Transcriptional regulator for galactose and lactose utilization, LacI family
Operon lacE-lacF-lacG-lacZ-lacK
  Sites: AATTGTTAACGTATCCAAAT at -223 (score 4.7); CTGTGTAAACGTTTCCAAAT at -58 (score 5.6)
  lacE (VSAK1_10773): Probable lactose uptake ABC transporter, periplasmic solute-binding protein
  lacF (VSAK1_10768): Probable lactose uptake ABC transporter, permease protein 1
  lacG (VSAK1_10763): Probable lactose uptake ABC transporter, permease protein 2
  lacZ (VSAK1_10758): Beta-galactosidase (EC 3.2.1.23)
  lacK (VSAK1_10753): Probable lactose uptake ABC transporter, ATP-binding protein
Operon mglB-mglA-mglC
  Sites: TATTGTAAACGTTCTCATAA at -327 (score 5.5); TGGGTTAAACGTTTTCACTT at -97 (score 4.7)
  mglB (VSAK1_10743): Galactose/methyl galactoside ABC transport system, D-galactose-binding periplasmic protein MglB (TC 3.A.1.2.3)
  mglA (VSAK1_10738): Galactose/methyl galactoside ABC transport system, ATP-binding protein MglA (EC 3.6.3.17)
  mglC (VSAK1_10733): Galactose/methyl galactoside ABC transport system, permease protein MglC (TC 3.A.1.2.3)
Operon galE-galT-galK-galM
  Sites: TTGTGTAATCGTTTAACTTT at -238 (score 4.7); TAGTGTAAACGTTTACACTT at -140 (score 6.6)
  galE (VSAK1_10728): UDP-glucose 4-epimerase (EC 5.1.3.2)
  galT (VSAK1_10723): Galactose-1-phosphate uridylyltransferase (EC 2.7.7.12)
  galK (VSAK1_10718): Galactokinase (EC 2.7.1.6)
  galM (VSAK1_10713): Aldose 1-epimerase (EC 5.1.3.3)
Operon galW
  Site: CAGTGTAAACGTTTCCAGTT at -103 (score 5.6)
  galW (VSAK1_00937): Predicted Na+/alpha-galactoside symporter

Biological process: Galactose utilization
Effector: Galactose
Regulator family: LacI
Regulator locus tag: VSAK1_10693, VSAK1_00922
Regulog: GalR - Vibrionales
